SSRP1: innate immunity interactions
Curated in InnateDB. Organism: Homo sapiens.

- EED interacts with SSRP1 (physical association). anti bait coimmunoprecipitation, epithelial cell, prostate gland, PMID 24457600; affinity chromatography technology, PMID 24457600
- RNF2 interacts with SSRP1 (physical association). anti bait coimmunoprecipitation, epithelial cell, prostate gland, PMID 24457600; affinity chromatography technology, PMID 24457600
- SSRP1 interacts with EGR1 (transcriptional regulation; EGR1 dna). chromatin immunoprecipitation assay, epithelial cell, large cell lung cancer cell line, PMID 17209051
- SSRP1 physically interacts with IL1B (physical interaction). chromatin immunoprecipitation assays, monocyte, monocytic leukemia cell line, PMID 18566416